ternatin C3 biosynthesis

Organisms with evidence: Clitoria ternatea
Source: MetaCyc

Steps:
1. ternatin C5 + 1-O-(4-coumaroyl)-β-D-glucose => ternatin C3 + D-glucopyranose (EC 2.3.1.-; RXN-14496)
   enzyme: delphinidin 3-(6"-malonyl)glucoside-3',5'-diglucoside 6"'-p-coumaroyltransferase, gene not recorded (protein SPLCAT1 subunit 1 + SPLCAT1 subunit 2)
   enzyme: delphinidin 3-(6"-malonyl)glucoside-3',5'-diglucoside 6"'-p-coumaroyltransferase [Clitoria ternatea], encoded by SPLCAT1

Genes (1): SPLCAT1

Identifier: PWY-7280
Pathway class: Anthocyanin Biosynthesis
Linked pathways: ternatin C5 -> ternatin C5 biosynthesis
Expected taxonomic range: Magnoliopsida
Expected taxonomic range: Magnoliopsida
